Text mining of the figure suggests these Homo sapiens genes: AHR, GPR35, CDH1

Caption: Schematic diagram of the roles of Trp metabolites, polyamines, and lipid-derived mediators in intestinal immune regulation. (A) Trp-derived metabolites. Anaerobic gut bacteria such as Clostridium sporogenes, Lactobacillus spp., and Bacteroides spp. metabolize Trp via decarboxylation or transamination pathways to produce indole derivatives, including IAA, IAld, and IPA. These metabolites serve as endogenous ligands for AhR, activating ILC3s to secrete IL-22. IL-22, in turn, stimulates intestinal epithelial cells to express antimicrobial peptides such as RegIIIγ, thereby enhancing mucosal defense against pathogenic invasion. (B) Polyamines. Spermidine, a representative polyamine metabolite, promotes the polarization of macrophages toward the M2 anti-inflammatory phenotype. This effect is mediated through the inhibition of the NF-κB signaling pathway, resulting in the downregulation of the proinflammatory cytokines IL-6 and TNF-α and the upregulation of the anti-inflammatory cytokine IL-10. Consequently, spermidine contributes to the establishment of an immunosuppressive microenvironment conducive to tissue repair. (C) Lipid-derived mediators. CLA activates PPARγ signaling while suppressing NF-κB pathway activity. This dual modulation reduces the expression of inflammatory enzymes such as cyclooxygenase-2 and inducible nitric oxide synthase (iNOS), inhibits the release of proinflammatory cytokines, including IL-6 and TNF-α, and promotes regulatory T-cell (Treg) expansion as well as macrophage M2 polarization. Metabolites derived from eicosapentaenoic acid, resolvin E1 (RvE1), and resolvin E2 (RvE2) engage the CMKLR1 receptor to suppress leukotriene B4 (LTB4) and TNF-α production. Moreover, docosahexaenoic acid-derived resolvins (RvD1–RvD3) regulate T-cell fate via GPR32 and GPR18, inhibiting Th1 and Th17 responses while enhancing Treg functionality to maintain immune homeostasis
Paper: Immunomodulatory role of gut microbial metabolites: mechanistic insights and therapeutic frontiers. Li Zeng, et al. Front Microbiol. 2025;16(NA). PMC12484209, F4
Pathway figure: Roles of Trp metabolites, polyamines, and lipid-derived mediators in intestinal immune regulation
